References for The Sigma Non-opioid Intracellular Receptor (S1R) Family (TC 8.A.63)
============================================================

Abdullah, C.S., R. Aishwarya, S. Alam, N.S. Remex, M. Morshed, S. Nitu, S. Miriyala, M. Panchatcharam, B. Hartman, J. King, M. Alfrad Nobel Bhuiyan, J. Traylor, C.G. Kevil, A.W. Orr, and M.S. Bhuiyan. (2021). The molecular role of Sigmar1 in regulating mitochondrial function through mitochondrial localization in cardiomyocytes. Mitochondrion 62: 159-175. [Epub: Ahead of Print]
Hong, W.C., H. Yano, T. Hiranita, F.T. Chin, C.R. McCurdy, T.P. Su, S.G. Amara, and J.L. Katz. (2017). The sigma-1 receptor modulates dopamine transporter conformation and cocaine binding and may thereby potentiate cocaine self-administration in rats. J. Biol. Chem. [Epub: Ahead of Print]
Jbilo, O., H. Vidal, R. Paul, N. De Nys, M. Bensaid, S. Silve, P. Carayon, D. Davi, S. Galiègue, B. Bourrié, J.C. Guillemot, P. Ferrara, G. Loison, J.P. Maffrand, G. Le Fur, and P. Casellas. (1997). Purification and characterization of the human SR 31747A-binding protein. A nuclear membrane protein related to yeast sterol isomerase. J. Biol. Chem. 272: 27107-27115.
Jin, J.L., M. Fang, Y.X. Zhao, and X.Y. Liu. (2015). Roles of sigma-1 receptors in Alzheimer''s disease. Int J Clin Exp Med 8: 4808-4820.
Kim, F.J. and G.W. Pasternak. (2017). Cloning the sigma2 receptor: Wandering 40 years to find an identity. Proc. Natl. Acad. Sci. USA. [Epub: Ahead of Print]
Kim, F.J., J.M. Schrock, C.M. Spino, J.C. Marino, and G.W. Pasternak. (2012). Inhibition of tumor cell growth by Sigma1 ligand mediated translational repression. Biochem. Biophys. Res. Commun. 426: 177-182.
Liu, C., I.S. Chen, M. Barri, R. Murrell-Lagnado, and Y. Kubo. (2024). Structural determinants of M2R involved in inhibition by Sigma-1R. J. Biol. Chem. 300: 108006.
Rodríguez-Muñoz, M., E. Cortés-Montero, J. Garzón-Niño, and P. Sánchez-Blázquez. (2020). The ALS-related σ1R E102Q Mutant Eludes Ligand Control and Exhibits Anomalous Response to Calcium. Int J Mol Sci 21:.
Ruscher, K. and T. Wieloch. (2015). The involvement of the sigma-1 receptor in neurodegeneration and neurorestoration. J Pharmacol Sci 127: 30-35.
Schmidt, H.R., S. Zheng, E. Gurpinar, A. Koehl, A. Manglik, and A.C. Kruse. (2016). Crystal structure of the human σ1 receptor. Nature 532: 527-530.
Smith, S.B., J. Wang, X. Cui, B.A. Mysona, J. Zhao, and K.E. Bollinger. (2018). Sigma 1 receptor: A novel therapeutic target in retinal disease. Prog Retin Eye Res. [Epub: Ahead of Print]
Tchedre, K.T., R.Q. Huang, A. Dibas, R.R. Krishnamoorthy, G.H. Dillon, and T. Yorio. (2008). Sigma-1 receptor regulation of voltage-gated calcium channels involves a direct interaction. Invest Ophthalmol Vis Sci 49: 4993-5002.
Thomas, J.D., C.G. Longen, H.M. Oyer, N. Chen, C.M. Maher, J.M. Salvino, B. Kania, K.N. Anderson, W.F. Ostrander, K.E. Knudsen, and F.J. Kim. (2017). Sigma1 Targeting to Suppress Aberrant Androgen Receptor Signaling in Prostate Cancer. Cancer Res 77: 2439-2452.
Vela, J.M., M. Merlos, and C. Almansa. (2015). Investigational sigma-1 receptor antagonists for the treatment of pain. Expert Opin Investig Drugs 24: 883-896.
Wang, L. and G. Duncan. (2006). Silencing of sigma-1 receptor induces cell death in human lens cells. Exp Cell Res 312: 1439-1446.
Wu, N.H., Y. Ye, B.B. Wan, Y.D. Yu, C. Liu, and Q.J. Chen. (2021). Emerging Benefits: Pathophysiological Functions and Target Drugs of the Sigma-1 Receptor in Neurodegenerative Diseases. Mol Neurobiol 58: 5649-5666.
Zhang, K., Z. Zhao, L. Lan, X. Wei, L. Wang, X. Liu, H. Yan, and J. Zheng. (2017). Sigma-1 Receptor Plays a Negative Modulation on N-type Calcium Channel. Front Pharmacol 8: 302.